EC 2.4.1.348: N-acetyl-alpha-D-glucosaminyl-diphospho-ditrans,octacis-undecaprenol 3-alpha-mannosyltransferase

Class: Transferases (EC 2.-.-.-) > Glycosyltransferases (EC 2.4.-.-) > Hexosyltransferases (EC 2.4.1.-)
Reaction catalysed:
- N-acetyl-alpha-D-glucosaminyl-di-trans,octa-cis-undecaprenyl diphosphate + GDP-alpha-D-mannose = alpha-D-mannosyl-(1->3)-N-acetyl-alpha-D-glucosaminyl-di-trans,octa-cis-undecaprenyl diphosphate + GDP + H(+)
Rhea reactions: N-acetyl-alpha-D-glucosaminyl-di-trans,octa-cis-undecaprenyl diphosphate + GDP-alpha-D-mannose = alpha-D-mannosyl-(1->3)-N-acetyl-alpha-D-glucosaminyl-di-trans,octa-cis-undecaprenyl diphosphate + GDP + H(+) (RHEA:53316)
Comments:
- The enzyme is involved in the biosynthesis of the linker region of the polymannose O-polysaccharide in the outer leaflet of the membrane of Escherichia coli serotypes O8, O9 and O9a.
Pathways recorded on its proteins:
- Bacterial outer membrane biogenesis; LPS O-antigen biosynthesis (1)
- Lipopolysaccharide biosynthesis; LPS oligosaccharide biosynthesis (1)

Swiss-Prot proteins (2 in 2 organisms):
- Escherichia coli: wbdC (Q47595)
- Pseudomonas aeruginosa (strain ATCC 15692 / DSM 22644 / CIP 104116 / JCM 14847 / LMG 12228 / 1C / PRS 101 / PAO1): wbpZ (Q9HTC0)
